cestariolo_2025_ventricle (CellML model, repository jfrodrig1971/Zebrafish)

Publication: PMID 14656705

This variant of the model was created by Penny Noble of Oxford University, and represents the parameters given for the epicardial cell variant in Ten Tusscher et al. 2004. A stimulus protocol component has been added to the model to allow simulation of trains of action potentials (JL, 18/06/07). This file is known to run in PCEnv and COR.
Penny's file was modified to allow it to run in PCEnv. This required rearrangement of some differential equations such that the differential was on the left hand side. This modification produces a mathematically equivalent model and the output of the pre-modified model has not been altered in any way.
This variant (02) describes the human cardiac epicardial cell, as defined by ten Tusscher et al. in their 2004 paper.
A stimulus protocol component was added to the model to allow simulation of trains of action potentials. Values for the amplitude (-52 picoA per picoF) and duration (1 ms) of the stimulus were taken from the original single stimulus in the model. The period of 1000 ms is intended to reflect beat period of the human heart, on which this model is based.
electrophysiology ventricular myocyte ventricular myocyte

Component membrane
  values: V = -80.5174 millivolt, R = 8314.47 joule per kilomole kelvin, T = 301 kelvin, F = 96485.3 coulomb per mole, Cm = 1 microF per cm2, stim_start = 0 millisecond, stim_period = 500 millisecond, stim_duration = 1 millisecond, stim_amplitude = 52 microA per microF
  V_c = 9e-07
  V_sr = 0.05 * V_c
  A_c = 6.9375e-05
  i_Stim = {-stim_amplitude if time - floor(time / stim_period) * stim_period >= stim_start and time - floor(time / stim_period) * stim_period <= stim_start + stim_duration; otherwise 0}
  d(V)/dtime = -(i_K1 + i_CaT + i_Kr + i_Ks + i_CaL + i_NaK + i_Na + i_b_Na + i_NaCa + i_b_Ca + i_p_Ca + i_Stim)
Component reversal_potentials
  values: P_kna = 0.03
  E_Na = R * T / F * ln(Na_o / Na_i)
  E_K = R * T / F * ln(K_o / K_i)
  E_Ks = R * T / F * ln((K_o + P_kna * Na_o) / (K_i + P_kna * Na_i))
  E_Ca = 0.5 * R * T / F * ln(Ca_o / Ca_i)
Component inward_rectifier_potassium_current
  values: g_K1 = 0.349 milliS per microF
  xK1_inf = 0.02 + 1 / (1 + exp((V + 87.0762) / 13.5048))
  i_K1 = g_K1 * xK1_inf * sqrt(K_o / 4.85) * (V - E_K)
Component rapid_time_dependent_potassium_current
  values: g_Kr = 0.7776 milliS per microF
  i_Kr = g_Kr * sqrt(K_o / 4.85) * Xr1 * Xr2 * (V - E_K)
Component rapid_time_dependent_potassium_current_Xr1_gate
  values: Xr1 = 0
  xr1_inf = 1 / (1 + exp((8.87 - V) / 6.56))
  alpha_xr1 = 690 / (1 + exp((-42 - V) / 10))
  beta_xr1 = 0.09 + 6 / (1 + exp((V + 49) / 11.5))
  tau_xr1 = 1.0798 * alpha_xr1 * beta_xr1
  d(Xr1)/dtime = (xr1_inf - Xr1) / tau_xr1
Component rapid_time_dependent_potassium_current_Xr2_gate
  values: Xr2 = 0.1
  xr2_inf = 1 / (1 + exp((V + 85.0664) / 22.82))
  alpha_xr2 = 65 * exp((-(85 + V)^2) / 700)
  beta_xr2 = 3 + 5 / (1 + exp((V - 5) / 15))
  tau_xr2 = 0.9443 * (alpha_xr2 + beta_xr2)
  d(Xr2)/dtime = (xr2_inf - Xr2) / tau_xr2
Component slow_time_dependent_potassium_current
  values: g_Ks = 0.0648 milliS per microF
  i_Ks = g_Ks * Xs * (V - E_Ks)
Component slow_time_dependent_potassium_current_Xs_gate
  values: Xs = 0
  xs_inf = 1 / (1 + exp((4.9182 - V) / 30))
  alpha_xs = 670 / (1 + exp((-35 - V) / 6))
  beta_xs = 1 / (1 + exp((V - 5) / 21))
  tau_xs = 1 * alpha_xs * beta_xs
  d(Xs)/dtime = (xs_inf - Xs) / tau_xs
Component fast_sodium_current
  values: g_Na = 1 milliS per microF
  i_Na = g_Na * m^3 * h * j * (V - E_Na)
Component fast_sodium_current_m_gate
  values: m = 0
  m_inf = 1 / (1 + exp((-58.5 - V) / 8.025))
  alpha_m = 1 / (1 + exp((-80 - V) / 5))
  beta_m = 1.95 / (1 + exp((V + 45) / 6)) + 0.1 / (1 + exp((V - 60) / 200))
  tau_m = 0.9395 * alpha_m * beta_m
  d(m)/dtime = (m_inf - m) / tau_m
Component fast_sodium_current_h_gate
  values: h = 0.75
  h_inf = 1 / (1 + exp((V + 70.5727) / 7.5))
  alpha_h = {0.057 * exp((-(V + 80)) / 6.8) if V < -40; otherwise 0}
  beta_h = {2.7 * exp(0.079 * V) + 310000 * exp(0.3485 * V) if V < -40; otherwise 0.77 / (0.13 * (1 + exp((V + 10.66) / (-11.1))))}
  tau_h = 3.5 / (alpha_h + beta_h)
  d(h)/dtime = (h_inf - h) / tau_h
Component fast_sodium_current_j_gate
  values: j = 0.75
  j_inf = 1 / (1 + exp((V + 70.5727) / 7.5))
  alpha_j = {((-25428) * exp(0.2444 * (V - 9)) - 6.948e-06 * exp((-0.04391) * (V - 9))) * (V + 28.78) / (1 + exp(0.311 * (V + 70.23))) if V < -31; otherwise 0}
  beta_j = {0.02424 * exp((-0.01052) * (V - 9)) / (1 + exp((-0.1378) * (V + 31.14))) if V < -31; otherwise 0.6 * exp(0.057 * (V - 9)) / (1 + exp((-0.1) * (V + 23)))}
  tau_j = 0.8 / (alpha_j + beta_j)
  d(j)/dtime = (j_inf - j) / tau_j
Component sodium_background_current
  values: g_bna = 0.00038137 milliS per microF
  i_b_Na = g_bna * (V - E_Na)
Component L_type_Ca_current
  values: g_CaL = 0.00023843 cm3 per microF second
  i_CaL = g_CaL * dL * fL * fCa * 4 * V * F^2 / (R * T) * (Ca_i * exp(2 * V * F / (R * T)) - 0.341 * Ca_o) / (exp(2 * V * F / (R * T)) - 1)
Component L_type_Ca_current_dL_gate
  values: dL = 0
  dL_inf = 1 / (1 + exp((-25.0011 - V) / 5.478))
  alpha_d = 2.8 / (1 + exp((-20 - V) / 13)) + 2.93
  beta_d = 1.4 / (1 + exp((V + 5) / 5))
  gamma_d = 3.5 / (1 + exp((-5 - V) / 10))
  tau_dL = 0.756 * (alpha_d * beta_d + gamma_d)
  d(dL)/dtime = (dL_inf - dL) / tau_dL
Component L_type_Ca_current_fL_gate
  values: fL = 1
  fL_inf = 1 / (1 + exp((V + 35.8779) / 4))
  alpha_f = 310.5 * exp((-(V + 38)^2) / 120)
  beta_f = 80 / (1 + exp((8 - V) / 10))
  gamma_f = 20 + 120 / (1 + exp((35 + V) / 10))
  tau_fL = 1 * (alpha_f + beta_f + gamma_f)
  d(fL)/dtime = (fL_inf - fL) / tau_fL
Component L_type_Ca_current_fCa_gate
  values: fCa = 1
  alpha_fCa = 1 / (1 + (Ca_i / 0.000325)^8)
  beta_fCa = 0.1 / (1 + exp((Ca_i - 0.0005) / 0.0001))
  gamma_fCa = 0.2 / (1 + exp((Ca_i - 0.00075) / 0.0008))
  fCa_inf = (alpha_fCa + beta_fCa + gamma_fCa + 0.23) / 1.45
  tau_fCa = 2
  d_fCa = (fCa_inf - fCa) / tau_fCa
  d(fCa)/dtime = {0 if fCa_inf > fCa and V > -60; otherwise d_fCa}
Component calcium_background_current
  values: g_bca = 0.00066387 milliS per microF
  i_b_Ca = g_bca * (V - E_Ca)
Component T_type_Ca_current
  values: g_CaT = 0.066 milliS per microF
  i_CaT = g_CaT * dT * fT * (V - E_Ca)
Component T_type_Ca_current_dT_gate
  values: dT = 0.0026
  dT_inf = 1 / (1 + exp((-(V + 30)) / 8.5))
  tau_dT = 1 / (1.068 * exp((V + 26.3) / 30) + 1.068 * exp((-(V + 26.3)) / 30))
  d(dT)/dtime = (dT_inf - dT) / tau_dT
Component T_type_Ca_current_fT_gate
  values: fT = 0.742
  fT_inf = 1 / (1 + exp((71 + V) / 9))
  tau_fT = 1000 / (15.3 * exp((-(V + 71.7)) / 83.3) + 15 * exp((V + 71.7) / 15.38))
  d(fT)/dtime = (fT_inf - fT) / tau_fT
Component sodium_potassium_pump_current
  values: P_NaK = 4.086 microA per microF, K_mk = 1 millimolar, K_mNa = 40 millimolar
  i_NaK = P_NaK * K_o / (K_o + K_mk) * Na_i / (Na_i + K_mNa) / (1 + 0.1245 * exp((-0.1) * V * F / (R * T)) + 0.0353 * exp((-V) * F / (R * T)))
Component sodium_calcium_exchanger_current
  values: K_NaCa = 1000 microA per microF, K_sat = 0.1, alpha = 2.5, gamma = 0.35, Km_Ca = 1.38 millimolar, Km_Nai = 87.5 millimolar
  i_NaCa = K_NaCa * (exp(gamma * V * F / (R * T)) * Na_i^3 * Ca_o - exp((gamma - 1) * V * F / (R * T)) * Na_o^3 * Ca_i * alpha) / ((Km_Nai^3 + Na_o^3) * (Km_Ca + Ca_o) * (1 + K_sat * exp((gamma - 1) * V * F / (R * T))))
Component calcium_pump_current
  values: g_pCa = 0.0456 microA per microF, K_pCa = 0.0005 millimolar
  i_p_Ca = g_pCa * Ca_i / (Ca_i + K_pCa)
Component calcium_dynamics
  values: Ca_i = 0.0002 millimolar, Ca_o = 1.8 millimolar, Ca_SR = 0.2 millimolar, g = 1, tau_g = 3 millisecond, a_rel = 0.0132 millimolar per millisecond, b_rel = 0.25 millimolar, c_rel = 0.0066 millimolar per millisecond, K_up = 0.00025 millimolar, V_leak = 8e-05 per millisecond, Vmax_up = 0.000425 millimolar per millisecond, Buf_c = 0.19 millimolar, K_buf_c = 0.001 millimolar, Buf_sr = 10 millimolar, K_buf_sr = 0.3 millimolar
  i_rel = (a_rel * Ca_SR^2 / (b_rel^2 + Ca_SR^2) + c_rel) * dL * g
  i_up = Vmax_up / (1 + K_up^2 / Ca_i^2)
  i_leak = V_leak * (Ca_SR - Ca_i)
  g_inf = {1 / (1 + (Ca_i / 0.00035)^6) if Ca_i <= 0.00035; otherwise 1 / (1 + (Ca_i / 0.00035)^16)}
  d_g = (g_inf - g) / tau_g
  d(g)/dtime = {0 if g_inf > g and V > -60; otherwise d_g}
  coefCa_i_bufc = 1 / (1 + Buf_c * K_buf_c / (Ca_i + K_buf_c)^2)
  coefCa_sr_bufsr = 1 / (1 + Buf_sr * K_buf_sr / (Ca_SR + K_buf_sr)^2)
  d(Ca_i)/dtime = coefCa_i_bufc * (i_leak - i_up + i_rel - (i_CaL + i_CaT + i_b_Ca + i_p_Ca - 2 * i_NaCa) / (2 * V_c * F) * Cm * A_c)
  d(Ca_SR)/dtime = coefCa_sr_bufsr * V_c / V_sr * (i_up - i_rel - i_leak)
Component sodium_dynamics
  values: Na_i = 11.6 millimolar, Na_o = 142 millimolar
  d(Na_i)/dtime = (-1) * (i_Na + i_b_Na + 3 * i_NaK + 3 * i_NaCa) * Cm * A_c / (V_c * F)
Component potassium_dynamics
  values: K_i = 109 millimolar, K_o = 4.85 millimolar
  d(K_i)/dtime = (-1) * (i_K1 + i_Kr + i_Ks + i_Stim - 2 * i_NaK) * Cm * A_c / (V_c * F)